Pathway figure: P38 MAPK Components and Modulators as Biomarkers and Molecular Targets in Cancer
Paper: The p38 MAPK Components and Modulators as Biomarkers and Molecular Targets in Cancer. Laura García-Hernández, et al. Int J Mol Sci. 2022 Jan;23(1):370. PMC8745478, F3

Caption: Interactions between MAPK signaling with cells in the tumor microenvironment (TME). The p38 MAPK pathway plays a key role in positive interactions between MAPK signaling with tumor-promoting cells within the TME, including cancer-associated fibroblasts (CAFs), cancer stem cells (CSCs), tumor-associated macrophages (TAMs), and regulatory T cells (Tregs), which, together with the exchange of signals with antitumor cytotoxic T lymphocytes (CTLs), provide an immunosuppressive system for cancer progression. MAPK interactions with CAF, CSCs, and TAMs also promote tumor growth and metastasis. Figure created using Servier Medical Art by Servier, which is licensed under a Creative Commons Attribution 3.0 Unported License: https://smart.servier.com (accessed on 23 November 2021).
